Relations of Homo sapiens ZNRF4 in Comparative Toxicogenomics Database, through Pathway Commons

ZNRF4 is affected by Arsenic [PMID 25304211]; Resveratrol [PMID 23557933]; benzo[a]pyrene [PMID 27901495]; perfluorohexanesulfonic acid [PMID 25812627]; perfluorononanoic acid [PMID 25812627]; perfluorooctane-1-sulfonic acid [PMID 25812627]; perfluorooctanoic acid [PMID 25812627]; valproic acid [PMID 29154799].